CYP17A1: pathway-derived functional interactions
Reactome functional interaction network. Organism: Homo sapiens.

CYP17A1 is acted on by [activation] POMC.
CYP17A1 is acted on by [expression control] NFIC, SP1, SP3.